pathway: Furfural degradation

ModelSEED model template for archaea, version 6. Each reaction is followed by the functional roles that bring it into a model.

ATP + CoA + 2-Furoate => PPi + AMP + 2-Furoyl-CoA (rxn02140; conditional)